KPTN (kaptin (actin binding protein))
Signalling relations curated in SPIKE. Organism: Homo sapiens.

Interacts with: ITFG2 (IP) [PMID 17353931]; AUP1 (IP) [PMID 17353931]; TSPAN7 (IP) [PMID 17353931]; PKIG (Y2H) [PMID 17145710, 17353931]; RAB25 (IP) [PMID 17353931]; HIGD1A (IP) [PMID 17353931]